Caption: Brassinosteroid biosynthetic pathway and schematic diagram of binary vector. (A) Brassinosteroid biosynthesis and DWARF4 and DWARF11 enzymes. (B) Schematic diagram of pTCK303:DWARF4, pTCK303:DWARF11, and pTCK303:RAVL1 binary vectors. GenBank accession numbers of DWARF4, DWARF11, and RAVL1 are AB206579, AK106528, and Os04g0581400. Ubi-P, maize ubiquitin promoter; P35S, 35 S cauliflower mosaic virus 35S promoter; HPT, hygromycin phosphotransferase; Tnos, nopaline synthase terminator.
Paper: Molecular Regulation of Antioxidant Melatonin Biosynthesis by Brassinosteroid Acting as an Endogenous Elicitor of Melatonin Induction in Rice Seedlings. Ok Jin Hwang, et al. Antioxidants (Basel). 2022 May;11(5):918. PMC9137740, F3
Pathway figure: Molecular Regulation of Antioxidant Melatonin Biosynthesis by Brassinosteroid Acting as an Endogenous Elicitor of Melatonin Induction in Rice Seedlings
